ZDS1
Saccharomyces cerevisiae S288C, Gene Ontology annotations (SGD)

Regulator gene: S000004886, Zds1p

Repressed targets (1):
- CDC55 (S000003158), protein phosphatase 2A regulatory subunit CDC55: target of protein phosphatase inhibitor activity, mutant phenotype, PMID 18762578
